Reaction: maleylacetate (MNXM1363849) + 2 H(+) (MNXM1) = cis-4-carboxymethylenebut-2-en-4-olide (MNXM732407) + H2O (WATER)
Mass and charge balanced.

The same reaction in each source database:
- KEGG: cis-4-Carboxymethylenebut-2-en-4-olide + H2O <=> 2-Maleylacetate
- MetaCyc: trans-dienelactone + H2O => H+ + 2-maleylacetate

Names: 4-carboxymethylenebut-2-en-4-olide lactonohydrolase; carboxymethylenebutenolidase
EC numbers: 3.1.1.45 (carboxymethylenebutenolidase)
Source identifiers: KEGG R03893, MetaCyc RXN-9868
MetaNetX MNXR197906
